Reaction: 5-aminosalicylate:oxygen 1,2-oxidoreductase (ring-opening)
KEGG reaction R12147

Equation:
5-Aminosalicylate + Oxygen <=> (2Z,4E)-4-Amino-6-oxohepta-2,4-dienedioate

Compounds:
* Oxygen (C00007, O2)
* 5-Aminosalicylate (C07138, C7H7NO3)
* (2Z,4E)-4-Amino-6-oxohepta-2,4-dienedioate (C21928, C7H7NO5)

Substrate-product pairs:
* 5-Aminosalicylate / (2Z,4E)-4-Amino-6-oxohepta-2,4-dienedioate (RC02096)

Enzymes:
* 5-aminosalicylate 1,2-dioxygenase (EC 1.13.11.86)
